Compound: alpha-D-Abequosyl-(1->3)-alpha-D-mannosyl-(1->4)-alpha-L-rhamnosyl-(1->3)-alpha-D-galactosyl-diphosphoundecaprenol
KEGG compound C04808
Also called: alpha-D-Abe-(1->3)-alpha-D-Man-(1->4)-alpha-L-Rha-(1->3)-alpha-D-Gal-PP-Und; D-Abequosyl-D-mannosyl-rhamnosyl-D-galactose-1-diphospholipid

[Properties]
Formula: C79H132O24P2
Exact mass: 1526.8584
Mol weight: 1527.82

[Reactions]
CDP-abequose + alpha-D-Mannosyl-(1->4)-alpha-L-rhamnosyl-(1->3)-alpha-D-galactosyl-diphosphoundecaprenol <=> CDP + alpha-D-Abequosyl-(1->3)-alpha-D-mannosyl-(1->4)-alpha-L-rhamnosyl-(1->3)-alpha-D-galactosyl-diphosphoundecaprenol (R04581, EC 2.4.1.60)

[Classification]
Lipids > PR  Prenol lipids > PR03 Polyprenols > PR0303 Bactoprenol diphosphates

[Cross-references]
PubChem: 7370
ChEBI: 16640
J-GLOBAL: J2.754.640D
